C1b-C1b:O2a+*-*+O2b:C8y-C8y
KEGG reaction class RC03335 (atom-type changes at the reaction centre, the different atoms and the matched atoms)

Substrate-product pairs:
* [5-(Aminomethyl)furan-3-yl]methyl diphosphate / (4-{4-[2-(gamma-L-Glutamylamino)ethyl]phenoxymethyl}furan-2-yl)methanamine

Reactions:
* [5-(Aminomethyl)furan-3-yl]methyl diphosphate + gamma-Glutamyltyramine <=> (4-{4-[2-(gamma-L-Glutamylamino)ethyl]phenoxymethyl}furan-2-yl)methanamine + Diphosphate (R11040)

Pathways:
* Methane metabolism (rn00680)
* Metabolic pathways (rn01100)
* Biosynthesis of cofactors (rn01240)

Orthologs:
* (4-(4-[2-(gamma-L-glutamylamino)ethyl]phenoxymethyl)furan-2-yl)methanamine synthase [EC:2.5.1.131] (K07072)
